Organism: Prochlorococcus marinus (strain MIT 9312)

Sub-pathway: D-ribose 5-phosphate from D-ribulose 5-phosphate (non-oxidative stage)
Step 1 of 1: Ribose-5-phosphate isomerase A, gene rpiA (PMT9312_1582), UniProt Q318Q3, EC 5.3.1.6
  aldehydo-D-ribose 5-phosphate = D-ribulose 5-phosphate [RHEA:14657]
  Function: Catalyzes the reversible conversion of ribose-5-phosphate to ribulose 5-phosphate.
  Evidence for the pathway: by sequence model

Sub-pathway: D-glyceraldehyde 3-phosphate and beta-D-fructose 6-phosphate from D-ribose 5-phosphate and D-xylulose 5-phosphate (non-oxidative stage)
Step 2 of 3: Transaldolase, gene tal (PMT9312_0519), UniProt Q31C15, EC 2.2.1.2
  D-sedoheptulose 7-phosphate + D-glyceraldehyde 3-phosphate = D-erythrose 4-phosphate + beta-D-fructose 6-phosphate [RHEA:17053]
  Location: Cytoplasm
  Evidence for the pathway: by sequence model

Pathway: pentose phosphate pathway (carbohydrate degradation) in Prochlorococcus marinus (strain MIT 9312).
